MNXR185866: (S)-cheilanthifoline synthase

Reaction: (S)-scoulerine + Reduced flavin + O2 = (S)-cheilanthifoline + Flavin + 2 H2O
Not balanced or not checked.
Compounds:
- (S)-scoulerine (MNXM1302; chebi:17129), C19H21NO4, charge 0, SMILES COC1=CC2=C(C=C1O)[C@@H]1CC3=C(CN1CC2)C(O)=C(OC)C=C3
- Reduced flavin (MNXM728242; seedM:cpd21035), C12H11N4O2*, charge 0, SMILES [*]N1C2=CC(C)=C(C)C=C2NC2C(=O)NC(=O)N=C21
- O2 (MNXM735438; chebi:15379), O2, charge 0, SMILES O=O
- (S)-cheilanthifoline (MNXM1968; chebi:16233), C19H19NO4, charge 0, SMILES COC1=CC2=C(C=C1O)[C@@H]1CC3=C(CN1CC2)C1=C(C=C3)OCO1
- Flavin (MNXM729101; seedM:cpd11630), C12H9N4O2*, charge 0, SMILES [*]N1C2=CC(C)=C(C)C=C2N=C2C(=O)NC(=O)N=C21
- H2O (WATER; mnx:WATER), H2O, charge 0, SMILES [H]O[H]
EC numbers: 1.14.19.65 ((S)-cheilanthifoline synthase)

The same reaction in each source database:
- ModelSEED rxn44672: O2 + (S)-Scoulerine + Reduced flavin = 2 H2O + H+ + (S)-Cheilanthifoline + Flavin
